Organism: Mesocricetus auratus
Source: Phospho.ELM

Substrates and sites (1):
- P04274: S369 NGKTDYMGEASGCQLGQEKES; S379 SGCQLGQEKESERLCEDPPGT; T389 SERLCEDPPGTESFVNCQGTV; S391 RLCEDPPGTESFVNCQGTVPS; S406 QGTVPSLSLDSQGRNCSTNDS; S412 LSLDSQGRNCSTNDSPL; T413 SLDSQGRNCSTNDSPL; S416 SQGRNCSTNDSPL; PMID 8132675

Kinase or kinase group: GRK group
